Arsenic Trioxide
Poeciliopsis lucida, Comparative Toxicogenomics Database, MeSH D000077237

Arsenic Trioxide results in increased expression of mRNA:
- ABCB1, ABCC1, ABCC2, ABCC3, ABCC4 (PMID 22580103)

Arsenic Trioxide results in increased activity of protein:
- ABCB1 (PMID 22580103)
- CASP3 (PMID 23023949)

Interactions in context:
- Acetylcysteine inhibits the reaction [Arsenic Trioxide results in increased activity of CASP3 protein] (PMID 23023949)
- Sodium Selenite inhibits the reaction [Arsenic Trioxide results in increased activity of CASP3 protein] (PMID 23023949)

Effects on cell and tissue processes:
- Acetylcysteine inhibits the reaction [Arsenic Trioxide results in increased positive regulation of apoptotic process], in Hepatocytes, Cell Line, Tumor (PMID 23023949)
- Arsenic Trioxide results in increased positive regulation of apoptotic process, in Hepatocytes, Cell Line, Tumor (PMID 23023949)
- Sodium Selenite inhibits the reaction [Arsenic Trioxide results in increased positive regulation of apoptotic process], in Hepatocytes, Cell Line, Tumor (PMID 23023949)
- Acetylcysteine inhibits the reaction [Arsenic Trioxide results in decreased positive regulation of glutathione peroxidase activity], in Hepatocytes, Cell Line, Tumor (PMID 23023949)
- Arsenic Trioxide results in decreased positive regulation of glutathione peroxidase activity, in Hepatocytes, Cell Line, Tumor (PMID 23023949)
- Sodium Selenite inhibits the reaction [Arsenic Trioxide results in decreased positive regulation of glutathione peroxidase activity], in Hepatocytes, Cell Line, Tumor (PMID 23023949)
- Acetylcysteine inhibits the reaction [Arsenic Trioxide results in decreased positive regulation of mitochondrial membrane potential], in Hepatocytes, Cell Line, Tumor (PMID 23023949)
- Arsenic Trioxide results in decreased positive regulation of mitochondrial membrane potential, in Hepatocytes, Cell Line, Tumor (PMID 23023949)
- Sodium Selenite inhibits the reaction [Arsenic Trioxide results in decreased positive regulation of mitochondrial membrane potential], in Hepatocytes, Cell Line, Tumor (PMID 23023949)
- Acetylcysteine inhibits the reaction [Arsenic Trioxide results in increased positive regulation of reactive oxygen species biosynthetic process], in Hepatocytes, Cell Line, Tumor (PMID 23023949)
- Arsenic Trioxide results in increased positive regulation of reactive oxygen species biosynthetic process, in Hepatocytes, Cell Line, Tumor (PMID 23023949)
- Sodium Selenite inhibits the reaction [Arsenic Trioxide results in increased positive regulation of reactive oxygen species biosynthetic process], in Hepatocytes, Cell Line, Tumor (PMID 23023949)
